superpathway of erythromycin biosynthesis

Organisms with evidence: Escherichia coli str. K-12 substr. MG1655, Saccharopolyspora spinosa, Haloferax volcanii, Streptomyces antibioticus, Saccharopolyspora erythraea NRRL 2338, Escherichia coli, Streptomyces sp. KCTC 0041BP, Aneurinibacillus thermoaerophilus, Streptomyces venezuelae, Actinoalloteichus caeruleus, Streptomyces argillaceus, Streptomyces ravidus, Streptomyces fradiae, Streptomyces peucetius subsp. caesius, Sulfurisphaera tokodaii, Micromonospora megalomicea, Streptomyces venezuelae ATCC 10712, Amycolatopsis orientalis, Saccharopolyspora erythraea, Escherichia coli O7:K1
Source: MetaCyc
The source copy stores no step order; order and directions below are inferred from shared metabolites.

Identifier: PWY-6977
Pathway class: Macrolide Antibiotic Biosynthesis
Sub-pathways: dTDP-D-desosamine biosynthesis; dTDP-beta-L-mycarose biosynthesis; erythromycin D biosynthesis; erythromycin A biosynthesis
Expected taxonomic range: Bacteria
Key reactions: dTDP-3-amino-3,4,6-trideoxy-alpha-D-glucopyranose N,N-dimethyltransferase; dTDP-4-dehydro-3-methyl-2,6-dideoxy-alpha-L-galactose 4-ketoreductase

Reaction steps:
1. dTTP + α-D-glucopyranose 1-phosphate + H+ => dTDP-α-D-glucose + diphosphate (EC 2.7.7.24; DTDPGLUCOSEPP-RXN)
   enzyme: dTDP-glucose pyrophosphorylase [Escherichia coli], encoded by rffH (b3789); located in cytosol
   enzyme: glucose-1-phosphate thymidylyltransferase [Saccharopolyspora spinosa], encoded by gtt (Q93EK1)
   enzyme: glucose-1-phosphate thymidylyltransferase [Haloferax volcanii], encoded by agl11 (HVO_2057)
   enzyme: glucose-1-phosphate thymidylyltransferase [Streptomyces antibioticus], encoded by oleS (Q9RR29)
   enzyme: glucose-1-phosphate thymidylyltransferase [Saccharopolyspora erythraea], encoded by rfbA (A4FPS2)
   enzyme: glucose-1-phosphate thymidylyltransferase [Escherichia coli], encoded by rmlA (Q6E7F3)
   enzyme: glucose-1-phosphate thymidylyltransferase [Streptomyces sp. KCTC 0041BP], encoded by gerD (Q331R2)
   enzyme: glucose-1-phosphate thymidylyltransferase [Aneurinibacillus thermoaerophilus], encoded by rmlA (Q6T1W3)
   enzyme: glucose-1-phosphate thymidylyltransferase [Streptomyces venezuelae], encoded by desIII (Q9ZGH2), jadQ
   enzyme: glucose-1-phosphate thymidylyltransferase [Actinoalloteichus caeruleus], encoded by novV (Q9L9E6)
   enzyme: dTDP-glucose pyrophosphorylase [Escherichia coli], encoded by rfbA (b2039); cofactors: Mg2+; inhibited by UDP-D-glucose (competitive), diphosphate, dTDP-β-L-rhamnose, dTDP-α-D-glucose; located in cytosol
   enzyme: glucose-1-phosphate thymidylyltransferase, gene not recorded
   enzyme: glucose-1-phosphate thymidylyltransferase [Streptomyces argillaceus], encoded by mtmD (Q194R4)
   enzyme: glucose-1-phosphate thymidylyltransferase [Streptomyces ravidus], encoded by ravd (D1H0J0)
   enzyme: glucose-1-phosphate thymidylyltransferase [Streptomyces fradiae], encoded by tylA1 (Q54143)
   enzyme: glucose-1-phosphate thymidylyltransferase [Streptomyces peucetius subsp. caesius], encoded by dnmL (C6K8M0)
   enzyme: glucose-1-phosphate thymidylyltransferase [Sulfolobus tokodaii], encoded by ST0452 (STK_04520); cofactors: Mg2+
   enzyme: glucose-1-phosphate thymidylyltransferase [Micromonospora megalomicea], encoded by megL
2. dTDP-α-D-glucose => H2O + dTDP-4-dehydro-6-deoxy-α-D-glucopyranose (EC 4.2.1.46; DTDPGLUCDEHYDRAT-RXN)
   enzyme: dTDP-glucose 4,6-dehydratase [Streptomyces sp. KCTC 0041BP], encoded by gerE (Q331R3); cofactors: NAD+
   enzyme: dTDP-glucose 4,6-dehydratase [Escherichia coli], encoded by rmlB (Q6E7F4)
   enzyme: dTDP-glucose 4,6-dehydratase [Aneurinibacillus thermoaerophilus], encoded by rmlB (Q6T1W2)
   enzyme: dTDP-glucose 4,6-dehydratase [Streptomyces venezuelae], encoded by desIV (Q9ZGH3), jadT (Q939Q5)
   enzyme: dTDP-glucose 4,6-dehydratase [Actinoalloteichus caeruleus], encoded by novT (Q9L9E8)
   enzyme: dTDP-glucose 4,6-dehydratase, gene not recorded
   enzyme: dTDP-glucose 4,6-dehydratase [Streptomyces fradiae], encoded by tylA2 (Q54144)
   enzyme: dTDP-glucose 4,6-dehydratase [Escherichia coli], encoded by rfbB (b2041); cofactors: NAD+; inhibited by R'C(R)SH, dTDP-6-deoxy-α-D-glucose (competitive); located in cytosol
   enzyme: dTDP-glucose 4,6-dehydratase [Streptomyces argillaceus], encoded by mtmE (Q194R3)
   enzyme: dTDP-D-glucose 4,6-dehydratase [Streptomyces peucetius subsp. caesius], encoded by dnmM (Q9R5L1); cofactors: NAD+
   enzyme: dTDP-glucose 4,6-dehydratase [Streptomyces ravidus], encoded by ravE (D1H0J1); cofactors: NAD+
   enzyme: dTDP-glucose 4,6-dehydratase [Streptomyces antibioticus], encoded by oleE (Q9RR28)
   enzyme: dTDP-glucose-4,6-dehydratase [Haloferax volcanii], encoded by agl12 (HVO_2059)
   enzyme: dTDP-glucose 4,6-dehydratase [Saccharopolyspora erythraea], encoded by gdh (Q54116); cofactors: NAD+; inhibited by dTTP (competitive), dTDP (competitive)
   enzyme: dTDP-glucose 4,6-dehydratase [Escherichia coli], encoded by rffG (b3788); cofactors: NAD+; located in cytosol
   enzyme: dTDP-glucose 4,6-dehydratase [Saccharopolyspora spinosa], encoded by gdh (Q93EK0); activated by NAD+
   enzyme: dTDP-glucose 4,6-dehydratase [Micromonospora megalomicea], encoded by megM
3. dTDP-4-dehydro-6-deoxy-α-D-glucopyranose => dTDP-2,6-dideoxy-D-glycero-hex-2-enos-4-ulose + H2O + H+ (RXN-12404)
   enzyme: dTDP-4-dehydro-6-deoxy-D-glucose 2,3-dehydratase [Streptomyces argillaceus], encoded by mtmV (Q194Q2)
   enzyme: dTDP-4-dehydro-6-deoxy-D-glucose 2,3-dehydratase [Saccharopolyspora spinosa], encoded by spnO (A8926_6443)
   enzyme: dTDP-4-dehydro-6-deoxy-D-glucose 2,3-dehydratase [Saccharopolyspora erythraea], encoded by eryBVI (A4F7N4)
   enzyme: dTDP-4-dehydro-6-deoxy-D-glucose 2,3-dehydratase [Amycolatopsis orientalis], encoded by evaA (O52793)
   enzyme: dTDP-4-dehydro-6-deoxy-D-glucose 2,3-dehydratase [Streptomyces antibioticus], encoded by oleV (Q9RR31)
   enzyme: dTDP-4-dehydro-6-deoxy-D-glucose 2,3-dehydratase [Micromonospora megalomicea], encoded by megBVI (Q9F841)
   enzyme: dTDP-4-dehydro-6-deoxy-D-glucose 2,3-dehydratase [Streptomyces venezuelae], encoded by jadO (Q9AL96)
4. dTDP-2,6-dideoxy-D-glycero-hex-2-enos-4-ulose + NAD(P)H + 2 H+ => dTDP-4-dehydro-2,6-dideoxy-α-D-allose + NAD(P)+ (EC 1.17.1.-; RXN-12940)
   enzyme: dTDP-(2R,6S)-6-hydroxy-2-methyl-3-oxo-3,6-dihydro-2H-pyran-4-olate 3-ketoreductase (dTDP-4-dehydro-2,6-dideoxy-α-D-allose-forming) [Micromonospora megalomicea], encoded by megBIIb (Q9F833) + megBIIa (Q9F825)
   enzyme: dTDP-(2R,6S)-6-hydroxy-2-methyl-3-oxo-3,6-dihydro-2H-pyran-4-olate 3-ketoreductase (dTDP-4-dehydro-2,6-dideoxy-α-D-allose-forming) [Saccharopolyspora erythraea], encoded by eryBII (A4F7P4)
5. S-adenosyl-L-methionine + dTDP-4-dehydro-2,6-dideoxy-α-D-allose => S-adenosyl-L-homocysteine + dTDP-4-dehydro-3-C-methyl-2,6-dideoxy-α-L-allose + H+ (EC 2.1.1.-; RXN-12941)
   enzyme: dTDP-4-dehydro-2,6-dideoxy-α-D-allose 3-C-methyltransferase [Saccharopolyspora erythraea], encoded by eryBIII (A4F7P8)
6. dTDP-4-dehydro-3-C-methyl-2,6-dideoxy-α-L-allose => dTDP-4-dehydro-3-C-methyl-2,6-dideoxy-β-L-galactose (EC 5.1.3.-; RXN-12942)
   enzyme: dTDP-4-dehydro-3-C-methyl-2,6-dideoxy-α-L-allose 5-epimerase, gene not recorded
   enzyme: dTDP-4-dehydro-3-C-methyl-2,6-dideoxy-alpha-L-allose 5-epimerase [Saccharopolyspora erythraea], encoded by eryBVII
7. dTDP-4-dehydro-3-C-methyl-2,6-dideoxy-β-L-galactose + NADPH + H+ => dTDP-β-L-mycarose + NADP+ (EC 1.1.1.-; RXN-12935)
   enzyme: dTDP-4-dehydro-3-methyl-2,6-dideoxy-α-L-galactose 4-ketoreductase [Saccharopolyspora erythraea], encoded by eryBIV (A4F7N7)
8. propanoyl-CoA + 6 (S)-methylmalonyl-CoA + 6 NADPH + 12 H+ => 6-deoxyerythronolide B + 7 coenzyme A + 6 CO2 + H2O + 6 NADP+ (EC 2.3.1.94; ERYTHRONOLIDE-SYNTHASE-RXN)
   enzyme: 6-deoxyerythronolide B synthase [Saccharopolyspora erythraea], encoded by eryA1 (Q03131) + eryA2 (Q03132) + eryA3 (Q03133); cofactors: 4'-phosphopantetheine
9. 6-deoxyerythronolide B + oxygen + 2 reduced ferredoxin [iron-sulfur] cluster + 2 H+ => erythronolide B + H2O + 2 oxidized ferredoxin [iron-sulfur] cluster (EC 1.14.15.35; RXN-12918)
   enzyme: 6-deoxyerythronolide B 6S-monooxygenase, gene not recorded; cofactors: heme b
   enzyme: 6-deoxyerythronolide B monooxygenase [Saccharopolyspora erythraea], encoded by eryF
10. dTDP-β-L-mycarose + erythronolide B <=> 3-α-mycarosylerythronolide B + dTDP + H+ (EC 2.4.1.328; RXN-12933)
   enzyme: dTDP-L-mycarosyl: erythronolide B mycarosyltransferase [Saccharopolyspora erythraea], encoded by eryBV (A4F7N6)
   follows step 7
11. dTDP-4-dehydro-6-deoxy-α-D-glucopyranose + L-glutamate <=> dTDP-viosamine + 2-oxoglutarate (EC 2.6.1.33; 2.6.1.33-RXN)
   enzyme: dTDP-4-amino-4,6-dideoxy-D-glucose transaminase [Streptomyces venezuelae], encoded by desI (Q9ZGH0); cofactors: pyridoxal 5'-phosphate
   enzyme: dTDP-4-amino-4,6-dideoxy-D-glucose transaminase [Saccharopolyspora erythraea], encoded by eryCIV (A4F7N3)
   enzyme: dTDP-4-amino-4,6-dideoxy-D-glucose transaminase [Escherichia coli O7:K1], encoded by vioA (Q9XCW4); cofactors: pyridoxal 5'-phosphate; inhibited by Co2+
   follows step 2
12. S-adenosyl-L-methionine + dTDP-viosamine + a reduced unknown electron carrier => dTDP-3-dehydro-4,6-deoxy-α-D-glucose + ammonium + L-methionine + 5'-deoxyadenosine + an oxidized unknown electron carrier + H+ (EC 4.3.1.30; RXN-12769)
   enzyme: dTDP-4-amino-4,6-dideoxy-D-glucose deaminase [Saccharopolyspora erythraea], encoded by eryCV (A4F7N2)
   enzyme: dTDP-4-amino-4,6-dideoxy-D-glucose deaminase [Streptomyces venezuelae], encoded by desII (Q9ZGH1); cofactors: a [4Fe-4S] iron-sulfur cluster
13. dTDP-3-dehydro-4,6-deoxy-α-D-glucose + L-glutamate <=> dTDP-3-amino-3,4,6-trideoxy-α-D-glucopyranose + 2-oxoglutarate (EC 2.6.1.106; RXN-12768)
   enzyme: dTDP-3-dehydro-4,6-deoxy-α-D-glucose transaminase [Micromonospora megalomicea], encoded by megDII (Q9F837)
   enzyme: dTDP-3-oxo-3,4,6-trideoxy-α-D-glucopyranose transaminase [Saccharopolyspora erythraea], encoded by eryCI (SACE_0734); cofactors: pyridoxal 5'-phosphate
   enzyme: dTDP-3-oxo-3,4,6-trideoxy-α-D-glucopyranose transaminase [Streptomyces venezuelae], encoded by desV (Q9ZGH4); cofactors: pyridoxal 5'-phosphate
14. 2 S-adenosyl-L-methionine + dTDP-3-amino-3,4,6-trideoxy-α-D-glucopyranose => 2 S-adenosyl-L-homocysteine + dTDP-D-desosamine + 2 H+ (EC 2.1.1.234; RXN-12767)
   enzyme: dTDP-3-amino-3,4,6-trideoxy-α-D-glucopyranose N,N-dimethyltransferase [Micromonospora megalomicea], encoded by megDIII (Q9F836)
   enzyme: dTDP-3-amino-3,4,6-trideoxy-α-D-glucopyranose N,N-dimethyltransferase [Streptomyces venezuelae], encoded by desVI (Q9ZGH6)
   enzyme: dTDP-3-amino-3,4,6-trideoxy-α-D-glucopyranose N,N-dimethyltransferase [Saccharopolyspora erythraea], encoded by eryCVI (A4F7N5)
15. dTDP-D-desosamine + 3-α-mycarosylerythronolide B => erythromycin D + dTDP + H+ (EC 2.4.1.278; RXN-12808)
   enzyme: 3-L-mycarosyl erythronolide B desosaminyltransferase [Saccharopolyspora erythraea], encoded by eryCIII (SACE_0726) + eryCII (SACE_0725)
   follows step 10
16. erythromycin D + oxygen + NADPH + H+ => erythromycin C + H2O + NADP+ (EC 1.14.13.154; RXN-12925)
   enzyme: erythromycin D C-12 hydroxylase, gene not recorded
   enzyme: erythromycin D C-12 monooxygenase [Saccharopolyspora erythraea], encoded by eryK (SACE_0713); cofactors: heme b
   enzyme: erythromycin D C-12 monooxygenase [Micromonospora megalomicea], encoded by megK
17. S-adenosyl-L-methionine + erythromycin C => S-adenosyl-L-homocysteine + erythromycin A + H+ (EC 2.1.1.254; RXN-12923)
   enzyme: erythromycin C 3''-o-methyltransferase [Saccharopolyspora erythraea], encoded by eryG (SACE_0728)
18. S-adenosyl-L-methionine + erythromycin D => S-adenosyl-L-homocysteine + erythromycin B + H+ (EC 2.1.1.254; RXN-12924)
   enzyme: erythromycin D 3''-o-methyltransferase [Saccharopolyspora erythraea], encoded by eryG (SACE_0728)
   follows step 15
19. erythromycin B + oxygen + NADPH + H+ => erythromycin A + H2O + NADP+ (EC 1.14.13.154; RXN-12926)
   enzyme: erythromycin B 12 monooxygenase [Saccharopolyspora erythraea], encoded by eryK (SACE_0713); cofactors: heme b

Genes (65): rffH, gtt, agl11, oleS, rfbA, rmlA, gerD, desIII, novV, mtmD, ravd, tylA1, dnmL, ST0452, megL, jadQ, gerE, rmlB, desIV, novT, tylA2, rfbB, jadT, mtmE, dnmM, ravE, oleE, agl12, gdh, rffG, megM, mtmV, spnO, eryBVI, evaA, oleV, megBVI, jadO, megBIIb, megBIIa, eryBII, eryBIII, eryBVII, eryBIV, eryA1, eryA2, eryA3, eryF, eryBV, desI, eryCIV, vioA, eryCV, desII, megDII, eryCI, desV, megDIII, desVI, eryCVI, eryCIII, eryCII, eryK, megK, eryG
